Reaction: (2E)-geranylhydroquinone + NADP(+) = menaquinone-1 + NADPH
Not balanced or not checked.
Compounds:
- (2E)-geranylhydroquinone (MNXM3603; chebi:24233), C16H22O2, charge 0, SMILES CC(C)=CCC/C(C)=C/CC1=C(O)C=CC(O)=C1
- NADP(+) (MNXM5; chebi:58349), C21H25N7O17P3, charge -3, SMILES NC(=O)C1=CC=C[N+]([C@@H]2O[C@H](COP(=O)([O-])OP(=O)([O-])OC[C@H]3O[C@@H](N4C=NC5=C4N=CN=C5N)[C@H](OP(=O)([O-])[O-])[C@@H]3O)[C@@H](O)[C@H]2O)=C1
- menaquinone-1 (MNXM480569; metacycM:CPD0-1367), C16H16O2, charge 0, SMILES CC(C)=CCC1=C(C)C(=O)C2=CC=CC=C2C1=O
- NADPH (MNXM738702; chebi:57783), C21H26N7O17P3, charge -4, SMILES NC(=O)C1=CN([C@@H]2O[C@H](COP(=O)([O-])OP(=O)([O-])OC[C@H]3O[C@@H](N4C=NC5=C4N=CN=C5N)[C@H](OP(=O)([O-])[O-])[C@@H]3O)[C@@H](O)[C@H]2O)C=CC1

The same reaction in each source database:
- ModelSEED: NADPH + 5 H+ + 2-methyl-3-(3-methyl-2-butenyl)naphthoquinone = NADP + Geranylhy droquinone

Names: quinone reductase; DT-diaphorase; NAD(P)H dehydrogenase; NAD(P)H dehydrogenase (quinone); NAD(P)H menadione reductase; NAD(P)H-quinone dehydrogenase; NAD(P)H-quinone oxidoreductase; NAD(P)H2 dehydrogenase (quinone); NAD(P)H: (quinone-acceptor)oxidoreductase; NAD(P)H: menadione oxidoreductase; NAD(P)H:(quinone-acceptor) oxidoreductase; NAD(P)H:quinone oxidoreductase; NADH-menadione reductase; NQO1; NQOR-RXN.c.metaexp.CPD-9319_CPD0-1367_NADP_NADPH; QR1; dehydrogenase, reduced nicotinamide adenine dinucleotide (phosphate, quinone); diaphorase; flavoprotein NAD(P)H-quinone reductase; menadione oxidoreductase; menadione reductase; naphthoquinone reductase; p-benzoquinone reductase; phylloquinone reductase; reduced NAD(P)H dehydrogenase; reduced nicotinamide-adenine dinucleotide (phosphate) dehydrogenase; viologen accepting pyridine nucleotide oxidoreductase; vitamin K reductase; vitamin-K reductase; NQOR-RXN.d.metaexp.CPD-9319_CPD0-1367_NADP_NADPH
EC numbers: 1.6.5.2 (NAD(P)H dehydrogenase (quinone))
Source identifiers: ModelSEED rxn36834, ModelSEED rxn36912
MetaNetX MNXR182073
